Possible Homo sapiens genes, matched automatically to the figure's text: BCL2, BAX, RIPK3, MLKL
Possible Mus musculus genes, matched automatically to the figure's text: Bcl2, Bax, Ripk3, Mlkl

Caption: Simplified schematic overview of the BCL2-regulated and death receptor-mediated apoptosis and necroptosis signaling pathways. In the BCL2 pathway, interactions between pro- and anti-apoptotic BCL2 sub-family members determine whether the pro-apoptotic effectors BAK and BAX become activated. This results in increased mitochondrial permeability and cytochrome C (Cyt C) release, which, in turn, favors the formation of the death inducing apoptosome and ultimately Caspase-3 (CASP-3) cleavage by the initiator Caspase-9 (CASP-9). In the extrinsic pathway, binding of a death ligand to its death receptor leads to formation of the death inducing signaling complex (DISC) and activation of the initiator Caspase-8 (CASP-8). In the DISC, CASP-8 activity is restricted when CASP-8 binds to its inhibitor c-FLIP. Full CASP-8 activity in the absence of c-FLIP leads to CASP-3 cleavage, activation, and cell death by apoptosis. On the other hand, a minimal CASP-8 activity within the DISC is required to inhibit cell death via necroptosis. Loss of CASP-8 or inhibition of its enzymatic activity result in the formation of the necrosome including RIPK3, and ultimately activation and phosphorylation of the necroptosis executer MLKL. For reasons of simplicity, only key molecules of the different signaling complexes are highlighted. For further reading, we kindly refer the reader to reference []
Paper: Contribution of cell death signaling to blood vessel formation. Nathalie Tisch, et al. Cell Mol Life Sci. 2021;78(7):3247-3264. PMC8038986, F1
Pathway figure: Contribution of cell death signaling to blood vessel formation
